Organism: Escherichia coli O81 (strain ED1a)

Sub-pathway: phosphatidylethanolamine from CDP-diacylglycerol
Step 2 of 2: Phosphatidylserine decarboxylase proenzyme, gene psd (ECED1_4947), UniProt B7MSX5, EC 4.1.1.65
  a 1,2-diacyl-sn-glycero-3-phospho-L-serine + H(+) = a 1,2-diacyl-sn-glycero-3-phosphoethanolamine + CO2 [RHEA:20828]
  Cofactors: pyruvate
  Location: Cell membrane; Peripheral membrane protein
  Evidence for the pathway: by sequence model

Pathway: phosphatidylethanolamine biosynthesis (phospholipid metabolism) in Escherichia coli O81 (strain ED1a).
